Ortholog: SUN domain-containing protein 1/2
KEGG ortholog K19347
Symbol: SUN1_2

## Pathways
Cytoskeleton in muscle cells (map04820)

## Functional classification
KEGG Orthology (KO) > Brite Hierarchies > Protein families: genetic information processing > Chromosome and associated proteins
Chromosome and associated proteins > Eukaryotic type > Centrosome formation proteins > LINC complex

## Genes in model organisms
Homo sapiens (human): SUN1, SUN2
Mus musculus (house mouse): Sun2, Sun1
Arabidopsis thaliana (thale cress): SUN2, SUN1
Rattus norvegicus (rat): Sun2, Sun1
Danio rerio (zebrafish): sun1b, sun1a, sun2
Oryza sativa japonica (Japanese rice): 4324382, 4338258

## Cross-references
GO: 0005521

## References
Stewart-Hutchinson PJ et al. Structural requirements for the assembly of LINC complexes and their function in cellular mechanical stiffness. Exp Cell Res 314:1892-905 (2008) doi:10.1016/j.yexcr.2008.02.022
